Alkaptonuria
Source: PathBank, through Pathway Commons. Organism: Homo sapiens.
Genes (18): ADH1A, ALDH3A1, AOC1, COMT, DBH, DCT, DDC, FAH, GOT1, GSTZ1, HAAO, HGD, HPD, MAOA, MIF, PNMT, TAT, TYR
Small molecules (52): (3,4-dihydroxyphenyl)acetic acid; (4-hydroxy-3-methoxyphenyl)acetaldehyde; (R)-adrenaline; (R)-noradrenaline; 2-hydroxy-3-(4-hydroxyphenyl)prop-2-enoic acid; 2-oxoglutaric acid; 3,4-dihydroxymandelaldehyde; 3,4-dihydroxymandelic acid; 3,4-dihydroxyphenylacetaldehyde; 3,4-dihydroxyphenylethyleneglycol; 3-Methoxytyramine; 3-methoxy-4-hydroxyphenylglycolaldehyde; 4-fumarylacetoacetic acid; 4-hydroxyphenylacetic acid; 4-hydroxyphenylpyruvic acid; 4-maleylacetoacetic acid; 4a-hydroxytetrahydrobiopterin; 5,6,7,8-tetrahydrobiopterin; 5,6-dihydroxyindole; 5,6-dihydroxyindole-2-carboxylic acid; L-ascorbic acid; L-aspartic acid; L-dopa; L-dopachrome; L-dopaquinone; L-glutamic acid; L-tyrosine; Melanin; N(2)-[4-(indol-3-yl)butanoyl]-L-glutamine; S-adenosyl-L-homocysteine; S-adenosyl-L-methionine; Thuringione; Vanillylmandelic acid; Vanylglycol; acetoacetic acid; ammonia; carbon dioxide; catechol; dehydroascorbic acid; dioxygen; dopamine; fumaric acid; guaiacol; homogentisic acid; homovanillic acid; hydrogen peroxide; indole-5,6-quinone; leucodopachrome; methylamine; oxaloacetic acid; tyramine; water
These relations were computed from reaction records, so a cited paper may support only one of the underlying steps.

Network:
Each of ADH1A, HAAO catalyses a step that precedes the step catalysed by COMT.
ALDH3A1 catalyses a step that precedes the step catalysed by COMT [PMID 1847521, 2071588, 11306106].
AOC1 catalyses a step that precedes the step catalysed by ALDH3A1 [PMID 2071588, 8920635, 9653080, 10344773, 11306106, 12072962 and 1 more].
COMT catalyses a step that precedes the step catalysed by MAOA [PMID 1847521, 3996536, 4398930, 7057187, 8515683, 8920635 and 8 more].
DBH catalyses a step that precedes the step catalysed by COMT [PMID 567644, 14416204, 17880176]; MAOA [PMID 567644, 8920635, 9653080, 11812236, 14416204, 15035803]; PNMT [PMID 567644, 11900856, 13863458, 14416204].
DCT catalyses a step that precedes the step catalysed by TYR [PMID 11171088].
DDC catalyses a step that precedes the step catalysed by AOC1; DBH [PMID 567644, 4091266, 14416204]; MAOA [PMID 1540578, 2590185, 2764901, 4091266, 6408492, 8211186 and 3 more].
GOT1 catalyses a step that precedes the step catalysed by TAT [PMID 6128088, 7460273, 7999802, 27827456].
GSTZ1 catalyses a step that precedes the step catalysed by FAH [PMID 1998338, 2195095, 5027618, 8364576, 9396740, 10373324 and 5 more].
HGD catalyses a step that precedes the step catalysed by GSTZ1 [PMID 8782815, 9396740, 10373324, 10876237, 11327815, 12852784 and 4 more].
HPD catalyses a step that precedes the step catalysed by HGD [PMID 3037254, 5487549, 8782815, 9728330, 10876237, 10942115 and 8 more].
MAOA catalyses a step that precedes the step catalysed by ADH1A [PMID 3466164, 8920635, 9653080, 15035803]; ALDH3A1 [PMID 2071588, 3753983, 4156831, 6422947, 8255365, 8920635 and 9 more].
PNMT catalyses a step that precedes the step catalysed by COMT [PMID 11900856, 13863458, 17880176]; MAOA [PMID 8920635, 9653080, 15035803].
TAT catalyses a step that precedes the step catalysed by DDC, MIF; GOT1 [PMID 6128088, 7460273, 7999802, 27827456]; HPD [PMID 3037254, 5487549, 6128088, 7999802, 9728330, 10942115 and 7 more].
TYR catalyses a step that precedes the step catalysed by DBH.
Each of 3,4-dihydroxyphenylethyleneglycol, 3,4-dihydroxymandelic acid, (3,4-dihydroxyphenyl)acetic acid is consumed under control of COMT [PMID 11160877].
Each of Thuringione, N(2)-[4-(indol-3-yl)butanoyl]-L-glutamine, 3-Methoxytyramine is consumed under control of MAOA.
5,6,7,8-tetrahydrobiopterin is consumed under control of DDC.
Each of water, 4-fumarylacetoacetic acid is consumed under control of FAH.
dioxygen is consumed under control of DBH, HGD, HPD.
S-adenosyl-L-methionine is consumed under control of PNMT.
tyramine is consumed under control of AOC1, TYR; MAOA [PMID 10647887, 21405131].
L-dopa is consumed under control of DDC; TYR [PMID 5294951, 23053666].
L-dopachrome is consumed under control of DCT, TYR.
4-hydroxyphenylpyruvic acid is consumed under control of HPD, MIF, TAT.
L-glutamic acid is consumed under control of TAT.
L-aspartic acid is consumed under control of GOT1.
L-tyrosine is consumed under control of DDC; TAT [PMID 1973834].
dopamine is consumed under control of COMT [PMID 11160877]; DBH; MAOA [PMID 26721607].
(R)-noradrenaline is consumed under control of COMT [PMID 11160877]; MAOA [PMID 10647887, 18361446, 21405131]; PNMT.
5,6-dihydroxyindole-2-carboxylic acid is consumed under control of TYR.
5,6-dihydroxyindole is consumed under control of TYR [PMID 1429711, 3089298, 7813420, 9758418, 16965273, 17083485 and 2 more].
3,4-dihydroxymandelaldehyde is consumed under control of ADH1A [PMID 3466164]; ALDH3A1 [PMID 10424772, 12616643].
3-methoxy-4-hydroxyphenylglycolaldehyde is consumed under control of ALDH3A1.
3,4-dihydroxyphenylacetaldehyde is consumed under control of HAAO.
(4-hydroxy-3-methoxyphenyl)acetaldehyde is consumed under control of ALDH3A1 [PMID 6422947, 9732974].
guaiacol is consumed under control of COMT.
(R)-adrenaline is consumed under control of COMT [PMID 10064789, 11160877]; MAOA.
L-ascorbic acid is consumed under control of DBH.
2-oxoglutaric acid is consumed under control of GOT1, TAT.
homogentisic acid is consumed under control of HGD.
4-maleylacetoacetic acid is consumed under control of GSTZ1.
3,4-dihydroxyphenylethyleneglycol is used to produce Vanylglycol, catechol.
Each of Thuringione, N(2)-[4-(indol-3-yl)butanoyl]-L-glutamine is used to produce 3-methoxy-4-hydroxyphenylglycolaldehyde, ammonia, hydrogen peroxide.
5,6,7,8-tetrahydrobiopterin is used to produce 4a-hydroxytetrahydrobiopterin [PMID 2575455, 8101641, 8889590, 9450897, 9642259, 9920892 and 5 more]; dopamine.
Each of water, 4-fumarylacetoacetic acid is used to produce acetoacetic acid, fumaric acid.
dioxygen is used to produce (R)-noradrenaline, 4-maleylacetoacetic acid, carbon dioxide, dehydroascorbic acid, homogentisic acid, water.
S-adenosyl-L-methionine is used to produce S-adenosyl-L-homocysteine [PMID 1528988, 1594447, 1847521, 1965190, 2001229, 2403362 and 29 more]; (R)-adrenaline.
tyramine is used to produce (4-hydroxy-3-methoxyphenyl)acetaldehyde, L-dopa, dopamine; ammonia, hydrogen peroxide [PMID 4016087, 17400359, 19588076].
L-dopa is used to produce 4a-hydroxytetrahydrobiopterin, dopamine; L-dopaquinone [PMID 5294951, 10903891].
L-dopachrome is used to produce 5,6-dihydroxyindole, 5,6-dihydroxyindole-2-carboxylic acid.
4-hydroxyphenylpyruvic acid is used to produce 2-hydroxy-3-(4-hydroxyphenyl)prop-2-enoic acid, 2-oxoglutaric acid, L-tyrosine, carbon dioxide, homogentisic acid.
L-glutamic acid is used to produce 2-oxoglutaric acid, L-tyrosine.
L-dopaquinone is used to produce leucodopachrome [PMID 5294951, 16743827, 18435614, 18920770].
L-aspartic acid is used to produce L-glutamic acid, oxaloacetic acid.
L-tyrosine is used to produce 4-hydroxyphenylpyruvic acid, L-glutamic acid, tyramine.
dopamine is used to produce (R)-noradrenaline, 3,4-dihydroxyphenylacetaldehyde, 3-Methoxytyramine, ammonia, catechol, dehydroascorbic acid, hydrogen peroxide, water.
(R)-noradrenaline is used to produce (R)-adrenaline, 3,4-dihydroxymandelaldehyde, S-adenosyl-L-homocysteine, Thuringione, ammonia, catechol, hydrogen peroxide.
Each of 5,6-dihydroxyindole-2-carboxylic acid, indole-5,6-quinone is used to produce Melanin.
5,6-dihydroxyindole is used to produce indole-5,6-quinone.
3,4-dihydroxymandelic acid is used to produce Vanillylmandelic acid, catechol.
3,4-dihydroxymandelaldehyde is used to produce 3,4-dihydroxyphenylethyleneglycol [PMID 3466164]; 3,4-dihydroxymandelic acid [PMID 3466164, 10424772, 11790142, 11958479, 12604221, 12616643].
3-methoxy-4-hydroxyphenylglycolaldehyde is used to produce Vanillylmandelic acid.
3,4-dihydroxyphenylacetaldehyde is used to produce (3,4-dihydroxyphenyl)acetic acid.
(4-hydroxy-3-methoxyphenyl)acetaldehyde is used to produce 4-hydroxyphenylacetic acid; homovanillic acid [PMID 1898068, 6422947, 9732974, 17379813, 18621017].
guaiacol is used to produce 3-Methoxytyramine, N(2)-[4-(indol-3-yl)butanoyl]-L-glutamine, Thuringione, Vanillylmandelic acid, Vanylglycol, catechol, homovanillic acid.
(R)-adrenaline is used to produce 3,4-dihydroxymandelaldehyde, N(2)-[4-(indol-3-yl)butanoyl]-L-glutamine, catechol, hydrogen peroxide, methylamine.
L-ascorbic acid is used to produce (R)-noradrenaline, dehydroascorbic acid, water.
2-oxoglutaric acid is used to produce 4-hydroxyphenylpyruvic acid, L-glutamic acid, oxaloacetic acid.
(3,4-dihydroxyphenyl)acetic acid is used to produce catechol, homovanillic acid.
homogentisic acid is used to produce 4-maleylacetoacetic acid.
4-maleylacetoacetic acid is used to produce 4-fumarylacetoacetic acid.
leucodopachrome is used to produce L-dopachrome.
3-Methoxytyramine is used to produce (4-hydroxy-3-methoxyphenyl)acetaldehyde, ammonia, hydrogen peroxide.
ADH1A controls production of 3,4-dihydroxyphenylethyleneglycol [PMID 3466164].
ALDH3A1 controls production of 4-hydroxyphenylacetic acid, Vanillylmandelic acid; 3,4-dihydroxymandelic acid [PMID 10424772, 12616643]; homovanillic acid [PMID 6422947, 9732974].
AOC1 controls production of ammonia [PMID 19764817]; hydrogen peroxide [PMID 2051998, 3111885, 7040832, 8144586, 8920635, 9119395 and 11 more]; (4-hydroxy-3-methoxyphenyl)acetaldehyde.
COMT controls production of 3-Methoxytyramine, N(2)-[4-(indol-3-yl)butanoyl]-L-glutamine, Thuringione, Vanillylmandelic acid, Vanylglycol, catechol; homovanillic acid [PMID 1847521, 13416264].
DBH controls production of (R)-noradrenaline, dehydroascorbic acid, water.
DCT controls production of 5,6-dihydroxyindole-2-carboxylic acid.
DDC controls production of 4a-hydroxytetrahydrobiopterin, dopamine, tyramine.
FAH controls production of acetoacetic acid, fumaric acid.
GOT1 controls production of L-glutamic acid, oxaloacetic acid.
GSTZ1 controls production of 4-fumarylacetoacetic acid.
HAAO controls production of (3,4-dihydroxyphenyl)acetic acid.
HGD controls production of 4-maleylacetoacetic acid.
HPD controls production of carbon dioxide, homogentisic acid.
MAOA controls production of ammonia [PMID 4398930, 6408492, 8211186, 8515683]; hydrogen peroxide [PMID 2764901, 3996536, 4156831, 4398930, 6408492, 8211186 and 12 more]; methylamine; 3,4-dihydroxymandelaldehyde [PMID 8211186, 8920635, 9653080, 15035803]; 3-methoxy-4-hydroxyphenylglycolaldehyde [PMID 3996536, 8920635, 9653080, 15035803]; 3,4-dihydroxyphenylacetaldehyde [PMID 8920635, 9653080, 11812236, 15035803]; (4-hydroxy-3-methoxyphenyl)acetaldehyde [PMID 10867119].
MIF controls production of 2-hydroxy-3-(4-hydroxyphenyl)prop-2-enoic acid.
PNMT controls production of (R)-adrenaline, S-adenosyl-L-homocysteine.
TAT controls production of 2-oxoglutaric acid, 4-hydroxyphenylpyruvic acid, L-glutamic acid; L-tyrosine [PMID 1973834].
TYR controls production of L-dopa [PMID 5294951]; L-dopaquinone [PMID 4853153, 5294951, 6766744, 9770375, 11812790, 12028586 and 4 more]; 5,6-dihydroxyindole, Melanin, dopamine, indole-5,6-quinone.
Each of 3,4-dihydroxyphenylethyleneglycol, (R)-noradrenaline, 3,4-dihydroxymandelic acid reacts with guaiacol.
5,6,7,8-tetrahydrobiopterin reacts with L-dopa.
water reacts with 4-fumarylacetoacetic acid.
dioxygen reacts with 4-hydroxyphenylpyruvic acid, L-ascorbic acid, dopamine, homogentisic acid.
S-adenosyl-L-methionine reacts with (R)-noradrenaline.
4-hydroxyphenylpyruvic acid reacts with L-glutamic acid.
Each of L-aspartic acid, L-tyrosine reacts with 2-oxoglutaric acid.
dopamine reacts with L-ascorbic acid, guaiacol.
guaiacol reacts with (3,4-dihydroxyphenyl)acetic acid, (R)-adrenaline.